Text mining of the figure suggests these Homo sapiens genes: SRPK1, PIK3CA, PIK3CB, PIK3CD, PIK3CG, PIK3R3, PIK3R4, PIK3R5, PIK3R6, PIK3R1, PIK3R2, AKT1, AKT2, AKT3, BCL2, BAX

Caption: Map of molecular mechanisms involved in SRPK1 regulation in the apoptosis of intracranial aneurysm smooth muscle cells. SRPK1 is upregulated with a dysregulated PI3 K‐AKT signaling pathway in intracranial aneurysm. After SRPK1 gene silencing, the apoptosis of intracranial aneurysm smooth muscle cells was inhibited via the suppression of the PI3 K/AKT signaling pathway. SRPK1, SR protein‐specific kinases; PI3 K, phosphatidylinositol‐3 kinase
Paper: SRPK1 gene silencing promotes vascular smooth muscle cell proliferation and vascular remodeling via inhibition of the PI3K/Akt signaling pathway in a rat model of intracranial aneurysms. Xin‐Guo Li, et al. CNS Neurosci Ther. 2019 Feb;25(2):233-244. PMC6488880, F9
Pathway figure: Map of molecular mechanisms involved in SRPK1 regulation in the apoptosis of intracranial aneurysm smooth muscle cells
